CDPparatose (cpd02264) in ModelSEED biochemistry

formula C15H23N3O14P2, charge -2, mass 531.0; SMILES C[C@H]1O[C@H](OP(=O)([O-])OP(=O)([O-])OC[C@H]2O[C@@H](n3ccc(N)nc3=O)[C@H](O)[C@@H]2O)[C@H](O)C[C@@H]1O; InChIKey JHEDABDMLBOYRG-VZRUIPTFSA-L

Synonyms: 4-amino-1-[5-[[[(3,5-dihydroxy-6-methyl-tetrahydropyran-2-yl) oxy-hydroxy-phosphinoyl]oxy-hydroxy-phosphinoyl]oxymethyl]-3,4- dihydroxy-tetrahydrofuran-2-yl]-1H-pyrimidin-2-one; CDP-3,6-dideoxy-D-ribo-hexose; CDP-3,6-dideoxy-D-glucose; CDP-3,6-dideoxy-alpha-D-glucose; CDP-3,6-dideoxy-alpha-D-ribo-hexose; CDP-alpha-D-paratose; CDP-alpha-D-paratose(2-); CDP-paratose

KEGG C03598; MetaCyc CDP-36-DIDEOXY-D-MANNOSE; ChEBI 70785

Formed in:
- NADPH + H+ + CDP-4-dehydro-3,6-dideoxy-D-glucose <=> NADP + CDPparatose (rxn02974, EC 1.-.-.-, 1.1.1.342)
- H+ + CDP-4-dehydro-3,6-dideoxy-D-glucose + NADH-P-OR-NOP <=> CDPparatose + NAD-P-OR-NOP (rxn25403)
- NADH + H+ + CDP-4-dehydro-3,6-dideoxy-D-glucose <=> NAD + CDPparatose (rxn37408)
Consumed in:
- CDPparatose <=> CDPtyvelose (rxn02975, EC 5.1.3.10)
- CDPparatose + D-Mannosyl-L-rhamnosyl-D-galactose-1-diphospholipid <=> H+ + CDP + alpha-D-Par-(1->3)-alpha-D-Man-(1->4)-alpha-L-Rha-(1->3)-alpha-D-Gal-PP-Und (rxn59957)